Caption: Retrosynthetic scheme for the synthesis of the PQS hapten (8), analogous to the 2-heptyl-3-hydroxy-4(1H)-quinolone (PQS) quorum sensing molecule of the pqs system from P. aeruginosa. The hapten was synthesized through a five-step synthetic pathway from 3-(4-aminophenyl)propanoic acid and methyl 3-oxodecanoate.
Paper: An Immunochemical Approach to Quantify and Assess the Potential Value of the Pseudomonas Quinolone Signal as a Biomarker of Infection. Enrique J. Montagut, et al. Anal Chem. 2021 Mar 23;93(11):4859-4866. PMC8479725, F1
Pathway figure: An Immunochemical Approach to Quantify and Assess the Potential Value of the Pseudomonas Quinolone Signal as a Biomarker of Infection
